MetaCyc pathway class: Cyanogenic Glucoside Degradation

ModelSEED biochemistry holds 16 reactions in this class.

Broader classes: Nitrogen Containing Glucoside Degradation; Nitrogen Containing Secondary Compound Degradation; Secondary Metabolite Degradation; Degradation/Utilization/Assimilation

Pathways whose reactions all fall in this class (8):
- amygdalin and prunasin degradation (4 reactions)
- dhurrin degradation (2 reactions)
- linamarin degradation (2 reactions)
- linustatin bioactivation (4 reactions)
- lotaustralin degradation (2 reactions)
- neolinustatin bioactivation (3 reactions)
- taxiphyllin bioactivation (1 reactions)
- vicianin bioactivation (2 reactions)